Xylans (cpd28353) in ModelSEED biochemistry

Synonyms: a xylan

MetaCyc Xylans

Formed in:
- H2O + Acetylxylan <=> Acetate + Xylans (rxn17778, EC 3.1.1.72)
Consumed in:
- H2O + Xylans <=> alpha-D-Xylose (rxn26087, EC 3.2.1.177)